Pathway figure: Working model of the EphA4–ephexin1 signaling pathway and BDNF-TrkB signaling pathway in the model of depression
Paper: Increased EphA4-ephexin1 signaling in the medial prefrontal cortex plays a role in depression-like phenotype. Ji-chun Zhang, et al. Sci Rep. 2017;7:7133. PMC5541046, F7
Possible Homo sapiens genes, matched automatically to the figure's text: BDNF, EPHA4, CDK5, FYN
Possible Mus musculus genes, matched automatically to the figure's text: Bdnf, Epha4, Cdk5, Fyn

Caption: Working model of the EphA4–ephexin1 signaling pathway and BDNF-TrkB signaling pathway in the model of depression. Social defeat stress promotes the activation of EphA4–ephexin1 signaling, which mediates synaptic loss. The activation of EphA4 by stress enhances the activity of Cdk5 via the phosphorylation of Cdk5 at Tyr15 and ephexin1. The activation of Cdk5 at Tyr15 and Fyn promotes ephexin1 phosphorylation, thereby leading to decreased synaptogenesis and dendrite atrophy. Social defeat stress inhibits BDNF-TrkB signaling, which could mediate synaptic loss. Rhynchophylline attenuates the activation of EphA4–ephexin1 signaling and the inhibition of BDNF-TrkB signaling in mice with the depression-like phenotype. The inhibition of EphA4–ephexin1 signaling can improve the decreased BDNF-TrkB signaling in depression, thereby improving the synaptic protein level. The inhibition of Cdk5 or absence of the Cdk5 activator p35 completely abolishes BDNF-induced spine formation and enlargement, so it is likely that Cdk5 may work downstream of BDNF-TrkB signaling.
